Convergent cell death mechanisms in female and male reproductive tissues
Toxoplasma gondii as a Direct Cause of Reproductive Dysfunction: Dual Threats to Male and Female Fertility. Muhammad Farhab, et al. Vet Sci. 2026 May;13(5). PMC13211466, F6

Convergent cell death mechanisms in female and male reproductive tissues. Both sexes experience apoptosis, pyroptosis, and ER stress-mediated cell death through shared molecular pathways, though with tissue-specific consequences (Black arrows originating from T. gondii (red circle with white cross, center) indicate direct induction of each cell death pathway. Colored boxes distinguish the three pathways: yellow = Apoptosis, red = Pyroptosis, teal = ER stress. Within each pathway box, red text denotes findings in female reproductive tissues (e.g., trophoblast, placenta), while blue text denotes findings in male reproductive tissues (e.g., germ cells, Leydig cells, testis). The bottom panel summarizes tissue-specific downstream consequences: placental insufficiency (female, left) and spermatogenic failure (male, right), with shared unifying mechanisms listed beneath). ↑ = increased (expression); ↓ = decreased (expression); → = proceed to

Automatic matches of the figure's words to Homo sapiens gene names (unchecked): FAS, BAX, ATF4, EIF2A, MTOR, NLRP1, NLRC4, NLRP3, AIM2
